Regulon: TPP regulon
Species: Desulfovibrio desulfuricans subsp. desulfuricans str. ATCC 27774
Database: RegPrecise 3
Biological process: Thiamine biosynthesis
Effector: Thiamine pyrophosphate
Regulator family: RF00059
Regulog: TPP - Desulfovibrionales
Regulator type: RNA regulatory element
Size: 5 genes in 2 operons
Method: comparative genomics reconstruction; positions are relative to the first gene's start codon

Regulated operons:
Operon thiC
  Element: TCCTTCGAGCTAGGG... at -165 (score 51.7)
  thiC (Ddes_0628): Phosphomethylpyrimidine synthase
Operon thiS-thiG-thiH-thiF
  Element: AAACCGGCTGGGGGA... at -239 (score 25.5); CCTGACGCGGATAGT... at -155 (score 14.8)
  thiS (Ddes_2165): Sulfur carrier protein ThiS
  thiG (Ddes_2166): Thiazole synthase
  thiH (Ddes_2167): 2-iminoacetate synthase (EC 1.3.99.n2)
  thiF (Ddes_2168): Sulfur carrier protein adenylyltransferase ThiF
